Tetradecanoylphorbol Acetate (part 17 of 18)
Oryctolagus cuniculus, Comparative Toxicogenomics Database, MeSH D013755

- [Tetradecanoylphorbol Acetate co-treated with Ionomycin] results in increased expression of TMEM209 mRNA (PMID 25613284)
- [Tetradecanoylphorbol Acetate co-treated with Ionomycin] results in increased expression of TMEM216 mRNA (PMID 25613284)
- [Tetradecanoylphorbol Acetate co-treated with Ionomycin] results in decreased expression of TMEM218 mRNA (PMID 25613284)
- [Tetradecanoylphorbol Acetate co-treated with Ionomycin] results in decreased expression of TMEM234 mRNA (PMID 25613284)
- [Tetradecanoylphorbol Acetate co-treated with Ionomycin] results in decreased expression of TMEM237 mRNA (PMID 25613284)
- [Tetradecanoylphorbol Acetate co-treated with Ionomycin] results in increased expression of TMEM241 mRNA (PMID 25613284)
- [Tetradecanoylphorbol Acetate co-treated with Ionomycin] results in decreased expression of TMEM258 mRNA (PMID 25613284)
- [Tetradecanoylphorbol Acetate co-treated with Ionomycin] results in decreased expression of TMEM37 mRNA (PMID 25613284)
- [Tetradecanoylphorbol Acetate co-treated with Ionomycin] results in increased expression of TMEM39A mRNA (PMID 25613284)
- [Tetradecanoylphorbol Acetate co-treated with Ionomycin] results in decreased expression of TMEM42 mRNA (PMID 25613284)
- [Tetradecanoylphorbol Acetate co-treated with Ionomycin] results in increased expression of TMEM44 mRNA (PMID 25613284)
- [Tetradecanoylphorbol Acetate co-treated with Ionomycin] results in decreased expression of TMEM47 mRNA (PMID 25613284)
- [Tetradecanoylphorbol Acetate co-treated with Ionomycin] results in decreased expression of TMEM50A mRNA (PMID 25613284)
- [Tetradecanoylphorbol Acetate co-treated with Ionomycin] results in decreased expression of TMEM51 mRNA (PMID 25613284)
- [Tetradecanoylphorbol Acetate co-treated with Ionomycin] results in increased expression of TMEM52B mRNA (PMID 25613284)
- [Tetradecanoylphorbol Acetate co-treated with Ionomycin] results in decreased expression of TMEM59 mRNA (PMID 25613284)
- [Tetradecanoylphorbol Acetate co-treated with Ionomycin] results in decreased expression of TMEM60 mRNA (PMID 25613284)
- [Tetradecanoylphorbol Acetate co-treated with Ionomycin] results in decreased expression of TMEM63A mRNA (PMID 25613284)
- [Tetradecanoylphorbol Acetate co-treated with Ionomycin] results in increased expression of TMEM67 mRNA (PMID 25613284)
- [Tetradecanoylphorbol Acetate co-treated with Ionomycin] results in increased expression of TMEM69 mRNA (PMID 25613284)
- [Tetradecanoylphorbol Acetate co-treated with Ionomycin] results in increased expression of TMEM70 mRNA (PMID 25613284)
- [Tetradecanoylphorbol Acetate co-treated with Ionomycin] results in decreased expression of TMEM71 mRNA (PMID 25613284)
- [Tetradecanoylphorbol Acetate co-treated with Ionomycin] results in decreased expression of TMEM79 mRNA (PMID 25613284)
- [Tetradecanoylphorbol Acetate co-treated with Ionomycin] results in decreased expression of TMEM86A mRNA (PMID 25613284)
- [Tetradecanoylphorbol Acetate co-treated with Ionomycin] results in increased expression of TMEM87B mRNA (PMID 25613284)
- [Tetradecanoylphorbol Acetate co-treated with Ionomycin] results in increased expression of TMEM88 mRNA (PMID 25613284)
- [Tetradecanoylphorbol Acetate co-treated with Ionomycin] results in decreased expression of TMEM89 mRNA (PMID 25613284)
- [Tetradecanoylphorbol Acetate co-treated with Ionomycin] results in decreased expression of TMEM8B mRNA (PMID 25613284)
- [Tetradecanoylphorbol Acetate co-treated with Ionomycin] results in increased expression of TMOD2 mRNA (PMID 25613284)
- [Tetradecanoylphorbol Acetate co-treated with Ionomycin] affects the expression of TMPO mRNA (PMID 25613284)
- [Tetradecanoylphorbol Acetate co-treated with Ionomycin] results in decreased expression of TMSB10 mRNA (PMID 25613284)
- [Tetradecanoylphorbol Acetate co-treated with Ionomycin] results in increased expression of TMSB15A mRNA (PMID 25613284)
- [Tetradecanoylphorbol Acetate co-treated with Ionomycin] results in decreased expression of TMSB15B mRNA (PMID 25613284)
- [Tetradecanoylphorbol Acetate co-treated with Ionomycin] results in decreased expression of TMUB1 mRNA (PMID 25613284)
- [Tetradecanoylphorbol Acetate co-treated with Ionomycin] results in decreased expression of TMX1 mRNA (PMID 25613284)
- [Tetradecanoylphorbol Acetate co-treated with Ionomycin] results in increased expression of TNF mRNA (PMID 25613284)
- [Tetradecanoylphorbol Acetate co-treated with Ionomycin] affects the expression of TNFAIP3 mRNA (PMID 25613284)
- [Tetradecanoylphorbol Acetate co-treated with Ionomycin] results in decreased expression of TNFAIP8L2 mRNA (PMID 25613284)
- [Tetradecanoylphorbol Acetate co-treated with Ionomycin] results in decreased expression of TNFAIP8L3 mRNA (PMID 25613284)
- [Tetradecanoylphorbol Acetate co-treated with Ionomycin] results in decreased expression of TNFRSF11B mRNA (PMID 25613284)
- [Tetradecanoylphorbol Acetate co-treated with Ionomycin] results in increased expression of TNFRSF12A mRNA (PMID 25613284)
- [Tetradecanoylphorbol Acetate co-treated with Ionomycin] results in increased expression of TNFRSF13B mRNA (PMID 25613284)
- [Tetradecanoylphorbol Acetate co-treated with Ionomycin] results in decreased expression of TNFRSF17 mRNA (PMID 25613284)
- [Tetradecanoylphorbol Acetate co-treated with Ionomycin] results in decreased expression of TNFRSF1A mRNA (PMID 25613284)
- [Tetradecanoylphorbol Acetate co-treated with Ionomycin] results in decreased expression of TNFRSF1B mRNA (PMID 25613284)
- [Tetradecanoylphorbol Acetate co-treated with Ionomycin] results in increased expression of TNFRSF21 mRNA (PMID 25613284)
- [Tetradecanoylphorbol Acetate co-treated with Ionomycin] results in increased expression of TNFRSF25 mRNA (PMID 25613284)
- [Tetradecanoylphorbol Acetate co-treated with Ionomycin] results in increased expression of TNFRSF8 mRNA (PMID 25613284)
- [Tetradecanoylphorbol Acetate co-treated with Ionomycin] results in increased expression of TNFRSF9 mRNA (PMID 25613284)
- [Tetradecanoylphorbol Acetate co-treated with Ionomycin] results in decreased expression of TNFSF10 mRNA (PMID 25613284)
- [Tetradecanoylphorbol Acetate co-treated with Ionomycin] results in increased expression of TNFSF11 mRNA (PMID 25613284)
- [Tetradecanoylphorbol Acetate co-treated with Ionomycin] results in decreased expression of TNFSF13 mRNA (PMID 25613284)
- [Tetradecanoylphorbol Acetate co-treated with Ionomycin] results in increased expression of TNFSF14 mRNA (PMID 25613284)
- [Tetradecanoylphorbol Acetate co-treated with Ionomycin] results in decreased expression of TNFSF8 mRNA (PMID 25613284)
- [Tetradecanoylphorbol Acetate co-treated with Ionomycin] results in decreased expression of TNIP1 mRNA (PMID 25613284)
- [Tetradecanoylphorbol Acetate co-treated with Ionomycin] results in decreased expression of TNIP2 mRNA (PMID 25613284)
- [Tetradecanoylphorbol Acetate co-treated with Ionomycin] results in decreased expression of TNKS1BP1 mRNA (PMID 25613284)
- [Tetradecanoylphorbol Acetate co-treated with Ionomycin] results in decreased expression of TNRC6A mRNA (PMID 25613284)
- [Tetradecanoylphorbol Acetate co-treated with Ionomycin] results in decreased expression of TNRC6B mRNA (PMID 25613284)
- [Tetradecanoylphorbol Acetate co-treated with Ionomycin] results in decreased expression of TOM1 mRNA (PMID 25613284)
- [Tetradecanoylphorbol Acetate co-treated with Ionomycin] results in increased expression of TOMM20 mRNA (PMID 25613284)
- [Tetradecanoylphorbol Acetate co-treated with Ionomycin] results in increased expression of TOMM7 mRNA (PMID 25613284)
- [Tetradecanoylphorbol Acetate co-treated with Ionomycin] results in increased expression of TOMM70A mRNA (PMID 25613284)
- [Tetradecanoylphorbol Acetate co-treated with Ionomycin] results in increased expression of TOP2A mRNA (PMID 25613284)
- [Tetradecanoylphorbol Acetate co-treated with Ionomycin] results in decreased expression of TOP2B mRNA (PMID 25613284)
- [Tetradecanoylphorbol Acetate co-treated with Ionomycin] results in increased expression of TOR1A mRNA (PMID 25613284)
- [Tetradecanoylphorbol Acetate co-treated with Ionomycin] results in decreased expression of TOR1AIP2 mRNA (PMID 25613284)
- [Tetradecanoylphorbol Acetate co-treated with Ionomycin] results in increased expression of TP53 mRNA (PMID 25613284)
- [Tetradecanoylphorbol Acetate co-treated with Ionomycin] results in decreased expression of TP53I13 mRNA (PMID 25613284)
- [Tetradecanoylphorbol Acetate co-treated with Ionomycin] results in decreased expression of TP53I3 mRNA (PMID 25613284)
- [Tetradecanoylphorbol Acetate co-treated with Ionomycin] results in decreased expression of TP53INP1 mRNA (PMID 25613284)
- [Tetradecanoylphorbol Acetate co-treated with Ionomycin] results in decreased expression of TP63 mRNA (PMID 25613284)
- [Tetradecanoylphorbol Acetate co-treated with Ionomycin] results in decreased expression of TPD52 mRNA (PMID 25613284)
- [Tetradecanoylphorbol Acetate co-treated with Ionomycin] results in decreased expression of TPM1 mRNA (PMID 25613284)
- [Tetradecanoylphorbol Acetate co-treated with Ionomycin] results in decreased expression of TPM2 mRNA (PMID 25613284)
- [Tetradecanoylphorbol Acetate co-treated with Ionomycin] results in decreased expression of TPM4 mRNA (PMID 25613284)
- [Tetradecanoylphorbol Acetate co-treated with Ionomycin] results in decreased expression of TPMT mRNA (PMID 25613284)
- [Tetradecanoylphorbol Acetate co-treated with Ionomycin] results in decreased expression of TPP1 mRNA (PMID 25613284)
- [Tetradecanoylphorbol Acetate co-treated with Ionomycin] results in increased expression of TPP2 mRNA (PMID 25613284)
- [Tetradecanoylphorbol Acetate co-treated with Ionomycin] results in increased expression of TPRKB mRNA (PMID 25613284)
- [Tetradecanoylphorbol Acetate co-treated with Ionomycin] results in increased expression of TPST1 mRNA (PMID 25613284)
- [Tetradecanoylphorbol Acetate co-treated with Ionomycin] results in decreased expression of TPST2 mRNA (PMID 25613284)
- [Tetradecanoylphorbol Acetate co-treated with Ionomycin] affects the expression of TPX2 mRNA (PMID 25613284)
- [Tetradecanoylphorbol Acetate co-treated with Ionomycin] results in increased expression of TRA2B mRNA (PMID 25613284)
- [Tetradecanoylphorbol Acetate co-treated with Ionomycin] results in decreased expression of TRABD2A mRNA (PMID 25613284)
- [Tetradecanoylphorbol Acetate co-treated with Ionomycin] results in decreased expression of TRADD mRNA (PMID 25613284)
- [Tetradecanoylphorbol Acetate co-treated with Ionomycin] results in decreased expression of TRAF1 mRNA (PMID 25613284)
- [Tetradecanoylphorbol Acetate co-treated with Ionomycin] results in decreased expression of TRAF3 mRNA (PMID 25613284)
- [Tetradecanoylphorbol Acetate co-treated with Ionomycin] results in increased expression of TRAF3IP2 mRNA (PMID 25613284)
- [Tetradecanoylphorbol Acetate co-treated with Ionomycin] results in decreased expression of TRAF3IP3 mRNA (PMID 25613284)
- [Tetradecanoylphorbol Acetate co-treated with Ionomycin] results in increased expression of TRAF4 mRNA (PMID 25613284)
- [Tetradecanoylphorbol Acetate co-treated with Ionomycin] results in increased expression of TRAF5 mRNA (PMID 25613284)
- [Tetradecanoylphorbol Acetate co-treated with Ionomycin] results in increased expression of TRAIP mRNA (PMID 25613284)
- [Tetradecanoylphorbol Acetate co-treated with Ionomycin] results in decreased expression of TRAK2 mRNA (PMID 25613284)
- [Tetradecanoylphorbol Acetate co-treated with Ionomycin] results in decreased expression of TRAM2 mRNA (PMID 25613284)
- [Tetradecanoylphorbol Acetate co-treated with Ionomycin] results in decreased expression of TRAPPC1 mRNA (PMID 25613284)
- [Tetradecanoylphorbol Acetate co-treated with Ionomycin] results in decreased expression of TRAPPC11 mRNA (PMID 25613284)
- [Tetradecanoylphorbol Acetate co-treated with Ionomycin] results in decreased expression of TRAPPC3 mRNA (PMID 25613284)
- [Tetradecanoylphorbol Acetate co-treated with Ionomycin] results in decreased expression of TRDMT1 mRNA (PMID 25613284)
- [Tetradecanoylphorbol Acetate co-treated with Ionomycin] results in decreased expression of TREM1 mRNA (PMID 25613284)
- [Tetradecanoylphorbol Acetate co-treated with Ionomycin] results in decreased expression of TREM2 mRNA (PMID 25613284)
- [Tetradecanoylphorbol Acetate co-treated with Ionomycin] results in decreased expression of TREML1 mRNA (PMID 25613284)
- [Tetradecanoylphorbol Acetate co-treated with Ionomycin] results in decreased expression of TREML2 mRNA (PMID 25613284)
- [Tetradecanoylphorbol Acetate co-treated with Ionomycin] results in increased expression of TRIB3 mRNA (PMID 25613284)
- [Tetradecanoylphorbol Acetate co-treated with Ionomycin] results in decreased expression of TRIM13 mRNA (PMID 25613284)
- [Tetradecanoylphorbol Acetate co-treated with Ionomycin] results in decreased expression of TRIM14 mRNA (PMID 25613284)
- [Tetradecanoylphorbol Acetate co-treated with Ionomycin] results in decreased expression of TRIM2 mRNA (PMID 25613284)
- [Tetradecanoylphorbol Acetate co-treated with Ionomycin] results in increased expression of TRIM24 mRNA (PMID 25613284)
- [Tetradecanoylphorbol Acetate co-treated with Ionomycin] results in decreased expression of TRIM25 mRNA (PMID 25613284)
- [Tetradecanoylphorbol Acetate co-treated with Ionomycin] results in decreased expression of TRIM27 mRNA (PMID 25613284)
- [Tetradecanoylphorbol Acetate co-treated with Ionomycin] results in increased expression of TRIM28 mRNA (PMID 25613284)
- [Tetradecanoylphorbol Acetate co-treated with Ionomycin] results in increased expression of TRIM37 mRNA (PMID 25613284)
- [Tetradecanoylphorbol Acetate co-treated with Ionomycin] results in decreased expression of TRIM38 mRNA (PMID 25613284)
- [Tetradecanoylphorbol Acetate co-treated with Ionomycin] results in decreased expression of TRIM47 mRNA (PMID 25613284)
- [Tetradecanoylphorbol Acetate co-treated with Ionomycin] results in decreased expression of TRIM56 mRNA (PMID 25613284)
- [Tetradecanoylphorbol Acetate co-treated with Ionomycin] results in decreased expression of TRIM6 mRNA (PMID 25613284)
- [Tetradecanoylphorbol Acetate co-treated with Ionomycin] results in increased expression of TRIM69 mRNA (PMID 25613284)
- [Tetradecanoylphorbol Acetate co-treated with Ionomycin] results in decreased expression of TRIM8 mRNA (PMID 25613284)
- [Tetradecanoylphorbol Acetate co-treated with Ionomycin] results in increased expression of TRMT10C mRNA (PMID 25613284)
- [Tetradecanoylphorbol Acetate co-treated with Ionomycin] results in increased expression of TRMT11 mRNA (PMID 25613284)
- [Tetradecanoylphorbol Acetate co-treated with Ionomycin] results in increased expression of TRMT5 mRNA (PMID 25613284)
- [Tetradecanoylphorbol Acetate co-treated with Ionomycin] results in increased expression of TRMT6 mRNA (PMID 25613284)
- [Tetradecanoylphorbol Acetate co-treated with Ionomycin] results in increased expression of TRMU mRNA (PMID 25613284)
- [Tetradecanoylphorbol Acetate co-treated with Ionomycin] results in increased expression of TRNT1 mRNA (PMID 25613284)
- [Tetradecanoylphorbol Acetate co-treated with Ionomycin] affects the expression of TROAP mRNA (PMID 25613284)
- [Tetradecanoylphorbol Acetate co-treated with Ionomycin] results in decreased expression of TRPC4AP mRNA (PMID 25613284)
- [Tetradecanoylphorbol Acetate co-treated with Ionomycin] results in decreased expression of TRPS1 mRNA (PMID 25613284)
- [Tetradecanoylphorbol Acetate co-treated with Ionomycin] results in increased expression of TRUB1 mRNA (PMID 25613284)
- [Tetradecanoylphorbol Acetate co-treated with Ionomycin] results in increased expression of TSC22D2 mRNA (PMID 25613284)
- [Tetradecanoylphorbol Acetate co-treated with Ionomycin] results in decreased expression of TSC22D3 mRNA (PMID 25613284)
- [Tetradecanoylphorbol Acetate co-treated with Ionomycin] results in increased expression of TSEN2 mRNA (PMID 25613284)
- [Tetradecanoylphorbol Acetate co-treated with Ionomycin] results in increased expression of TSFM mRNA (PMID 25613284)
- [Tetradecanoylphorbol Acetate co-treated with Ionomycin] results in decreased expression of TSHZ3 mRNA (PMID 25613284)
- [Tetradecanoylphorbol Acetate co-treated with Ionomycin] results in increased expression of TSN mRNA (PMID 25613284)
- [Tetradecanoylphorbol Acetate co-treated with Ionomycin] results in decreased expression of TSPAN13 mRNA (PMID 25613284)
- [Tetradecanoylphorbol Acetate co-treated with Ionomycin] results in decreased expression of TSPAN14 mRNA (PMID 25613284)
- [Tetradecanoylphorbol Acetate co-treated with Ionomycin] results in decreased expression of TSPAN15 mRNA (PMID 25613284)
- [Tetradecanoylphorbol Acetate co-treated with Ionomycin] results in decreased expression of TSPAN3 mRNA (PMID 25613284)
- [Tetradecanoylphorbol Acetate co-treated with Ionomycin] results in decreased expression of TSPAN31 mRNA (PMID 25613284)
- [Tetradecanoylphorbol Acetate co-treated with Ionomycin] results in decreased expression of TSPAN5 mRNA (PMID 25613284)
- [Tetradecanoylphorbol Acetate co-treated with Ionomycin] results in decreased expression of TSPO mRNA (PMID 25613284)
- [Tetradecanoylphorbol Acetate co-treated with Ionomycin] affects the expression of TSPYL4 mRNA (PMID 25613284)
- [Tetradecanoylphorbol Acetate co-treated with Ionomycin] results in increased expression of TSR1 mRNA (PMID 25613284)
- [Tetradecanoylphorbol Acetate co-treated with Ionomycin] results in decreased expression of TSTD1 mRNA (PMID 25613284)
- [Tetradecanoylphorbol Acetate co-treated with Ionomycin] results in decreased expression of TTC14 mRNA (PMID 25613284)
- [Tetradecanoylphorbol Acetate co-treated with Ionomycin] results in decreased expression of TTC17 mRNA (PMID 25613284)
- [Tetradecanoylphorbol Acetate co-treated with Ionomycin] results in increased expression of TTC19 mRNA (PMID 25613284)
- [Tetradecanoylphorbol Acetate co-treated with Ionomycin] results in increased expression of TTC27 mRNA (PMID 25613284)
- [Tetradecanoylphorbol Acetate co-treated with Ionomycin] results in decreased expression of TTC3 mRNA (PMID 25613284)
- [Tetradecanoylphorbol Acetate co-treated with Ionomycin] results in increased expression of TTC32 mRNA (PMID 25613284)
- [Tetradecanoylphorbol Acetate co-treated with Ionomycin] results in decreased expression of TTC33 mRNA (PMID 25613284)
- [Tetradecanoylphorbol Acetate co-treated with Ionomycin] results in increased expression of TTC39B mRNA (PMID 25613284)
- [Tetradecanoylphorbol Acetate co-treated with Ionomycin] results in increased expression of TTC4 mRNA (PMID 25613284)
- [Tetradecanoylphorbol Acetate co-treated with Ionomycin] affects the expression of TTC5 mRNA (PMID 25613284)
- [Tetradecanoylphorbol Acetate co-treated with Ionomycin] results in increased expression of TTC9C mRNA (PMID 25613284)
- [Tetradecanoylphorbol Acetate co-treated with Ionomycin] results in increased expression of TTK mRNA (PMID 25613284)
- [Tetradecanoylphorbol Acetate co-treated with Ionomycin] results in increased expression of TTLL7 mRNA (PMID 25613284)
- [Tetradecanoylphorbol Acetate co-treated with Ionomycin] results in increased expression of TUBA1A mRNA (PMID 25613284)
- [Tetradecanoylphorbol Acetate co-treated with Ionomycin] results in decreased expression of TUBA8 mRNA (PMID 25613284)
- [Tetradecanoylphorbol Acetate co-treated with Ionomycin] results in increased expression of TUBA8 mRNA (PMID 25613284)
- [Tetradecanoylphorbol Acetate co-treated with Ionomycin] results in increased expression of TUBB mRNA (PMID 25613284)
- [Tetradecanoylphorbol Acetate co-treated with Ionomycin] affects the expression of TUBB1 mRNA (PMID 25613284)
- [Tetradecanoylphorbol Acetate co-treated with Ionomycin] results in increased expression of TUBG1 mRNA (PMID 25613284)
- [Tetradecanoylphorbol Acetate co-treated with Ionomycin] results in increased expression of TUBGCP3 mRNA (PMID 25613284)
- [Tetradecanoylphorbol Acetate co-treated with Ionomycin] results in increased expression of TUFM mRNA (PMID 25613284)
- [Tetradecanoylphorbol Acetate co-treated with Ionomycin] results in decreased expression of TULP4 mRNA (PMID 25613284)
- [Tetradecanoylphorbol Acetate co-treated with Ionomycin] results in decreased expression of TUT7 mRNA (PMID 25613284)
- [Tetradecanoylphorbol Acetate co-treated with Ionomycin] results in increased expression of TWSG1 mRNA (PMID 25613284)
- [Tetradecanoylphorbol Acetate co-treated with Ionomycin] results in increased expression of TXN mRNA (PMID 25613284)
- [Tetradecanoylphorbol Acetate co-treated with Ionomycin] results in decreased expression of TXNDC11 mRNA (PMID 25613284)
- [Tetradecanoylphorbol Acetate co-treated with Ionomycin] results in increased expression of TXNDC17 mRNA (PMID 25613284)
- [Tetradecanoylphorbol Acetate co-treated with Ionomycin] results in decreased expression of TXNIP mRNA (PMID 25613284)
- [Tetradecanoylphorbol Acetate co-treated with Ionomycin] results in increased expression of TXNL1 mRNA (PMID 25613284)
- [Tetradecanoylphorbol Acetate co-treated with Ionomycin] results in increased expression of TXNL4A mRNA (PMID 25613284)
- [Tetradecanoylphorbol Acetate co-treated with Ionomycin] affects the expression of TXNRD1 mRNA (PMID 25613284)
- [Tetradecanoylphorbol Acetate co-treated with Ionomycin] results in increased expression of TYMS mRNA (PMID 25613284)
- [Tetradecanoylphorbol Acetate co-treated with Ionomycin] results in decreased expression of TYROBP mRNA (PMID 25613284)
- [Tetradecanoylphorbol Acetate co-treated with Ionomycin] results in increased expression of TYW3 mRNA (PMID 25613284)
- [Tetradecanoylphorbol Acetate co-treated with Ionomycin] results in increased expression of TYW5 mRNA (PMID 25613284)
- [Tetradecanoylphorbol Acetate co-treated with Ionomycin] results in increased expression of U2SURP mRNA (PMID 25613284)
- [Tetradecanoylphorbol Acetate co-treated with Ionomycin] results in increased expression of UAP1 mRNA (PMID 25613284)
- [Tetradecanoylphorbol Acetate co-treated with Ionomycin] results in increased expression of UBA2 mRNA (PMID 25613284)
- [Tetradecanoylphorbol Acetate co-treated with Ionomycin] results in increased expression of UBA3 mRNA (PMID 25613284)
- [Tetradecanoylphorbol Acetate co-treated with Ionomycin] results in increased expression of UBA5 mRNA (PMID 25613284)
- [Tetradecanoylphorbol Acetate co-treated with Ionomycin] results in increased expression of UBA6 mRNA (PMID 25613284)
- [Tetradecanoylphorbol Acetate co-treated with Ionomycin] results in decreased expression of UBA7 mRNA (PMID 25613284)
- [Tetradecanoylphorbol Acetate co-treated with Ionomycin] results in decreased expression of UBAP1 mRNA (PMID 25613284)
- [Tetradecanoylphorbol Acetate co-treated with Ionomycin] results in increased expression of UBAP2 mRNA (PMID 25613284)
- [Tetradecanoylphorbol Acetate co-treated with Ionomycin] results in decreased expression of UBASH3A mRNA (PMID 25613284)
- [Tetradecanoylphorbol Acetate co-treated with Ionomycin] affects the expression of UBE2C mRNA (PMID 25613284)
- [Tetradecanoylphorbol Acetate co-treated with Ionomycin] results in decreased expression of UBE2D4 mRNA (PMID 25613284)
- [Tetradecanoylphorbol Acetate co-treated with Ionomycin] results in increased expression of UBE2G1 mRNA (PMID 25613284)
- [Tetradecanoylphorbol Acetate co-treated with Ionomycin] results in increased expression of UBE2G2 mRNA (PMID 25613284)
- [Tetradecanoylphorbol Acetate co-treated with Ionomycin] results in decreased expression of UBE2H mRNA (PMID 25613284)
- [Tetradecanoylphorbol Acetate co-treated with Ionomycin] results in increased expression of UBE2J1 mRNA (PMID 25613284)
- [Tetradecanoylphorbol Acetate co-treated with Ionomycin] results in increased expression of UBE2K mRNA (PMID 25613284)
- [Tetradecanoylphorbol Acetate co-treated with Ionomycin] results in decreased expression of UBE2L6 mRNA (PMID 25613284)
- [Tetradecanoylphorbol Acetate co-treated with Ionomycin] results in increased expression of UBE2M mRNA (PMID 25613284)
- [Tetradecanoylphorbol Acetate co-treated with Ionomycin] results in decreased expression of UBE2Q1 mRNA (PMID 25613284)
- [Tetradecanoylphorbol Acetate co-treated with Ionomycin] results in increased expression of UBE2Q2 mRNA (PMID 25613284)
- [Tetradecanoylphorbol Acetate co-treated with Ionomycin] results in increased expression of UBE2S mRNA (PMID 25613284)
- [Tetradecanoylphorbol Acetate co-treated with Ionomycin] results in increased expression of UBE2T mRNA (PMID 25613284)
- [Tetradecanoylphorbol Acetate co-treated with Ionomycin] results in decreased expression of UBE2Z mRNA (PMID 25613284)
- [Tetradecanoylphorbol Acetate co-treated with Ionomycin] results in decreased expression of UBL3 mRNA (PMID 25613284)
- [Tetradecanoylphorbol Acetate co-treated with Ionomycin] results in decreased expression of UBL7 mRNA (PMID 25613284)
- [Tetradecanoylphorbol Acetate co-treated with Ionomycin] results in increased expression of UBQLN1 mRNA (PMID 25613284)
- [Tetradecanoylphorbol Acetate co-treated with Ionomycin] results in increased expression of UBQLN4 mRNA (PMID 25613284)
- [Tetradecanoylphorbol Acetate co-treated with Ionomycin] results in increased expression of UBR1 mRNA (PMID 25613284)
- [Tetradecanoylphorbol Acetate co-treated with Ionomycin] results in decreased expression of UBR2 mRNA (PMID 25613284)
- [Tetradecanoylphorbol Acetate co-treated with Ionomycin] results in decreased expression of UBR3 mRNA (PMID 25613284)
- [Tetradecanoylphorbol Acetate co-treated with Ionomycin] results in increased expression of UBR5 mRNA (PMID 25613284)
- [Tetradecanoylphorbol Acetate co-treated with Ionomycin] results in decreased expression of UBTD1 mRNA (PMID 25613284)
- [Tetradecanoylphorbol Acetate co-treated with Ionomycin] results in decreased expression of UBXN4 mRNA (PMID 25613284)
- [Tetradecanoylphorbol Acetate co-treated with Ionomycin] results in increased expression of UCHL3 mRNA (PMID 25613284)
- [Tetradecanoylphorbol Acetate co-treated with Ionomycin] results in increased expression of UCHL5 mRNA (PMID 25613284)
- [Tetradecanoylphorbol Acetate co-treated with Ionomycin] results in increased expression of UCK2 mRNA (PMID 25613284)
- [Tetradecanoylphorbol Acetate co-treated with Ionomycin] results in decreased expression of UCP2 mRNA (PMID 25613284)
- [Tetradecanoylphorbol Acetate co-treated with Ionomycin] results in decreased expression of UFC1 mRNA (PMID 25613284)
- [Tetradecanoylphorbol Acetate co-treated with Ionomycin] results in decreased expression of UFD1 mRNA (PMID 25613284)
- [Tetradecanoylphorbol Acetate co-treated with Ionomycin] results in increased expression of UFM1 mRNA (PMID 25613284)
- [Tetradecanoylphorbol Acetate co-treated with Ionomycin] results in increased expression of UGCG mRNA (PMID 25613284)
- [Tetradecanoylphorbol Acetate co-treated with Ionomycin] results in decreased expression of UGP2 mRNA (PMID 25613284)
- [Tetradecanoylphorbol Acetate co-treated with Ionomycin] results in decreased expression of UGT1A7 mRNA (PMID 25613284)
- [Tetradecanoylphorbol Acetate co-treated with Ionomycin] results in decreased expression of ULK1 mRNA (PMID 25613284)
- [Tetradecanoylphorbol Acetate co-treated with Ionomycin] results in increased expression of ULK2 mRNA (PMID 25613284)
- [Tetradecanoylphorbol Acetate co-treated with Ionomycin] results in decreased expression of UMOD mRNA (PMID 25613284)
- [Tetradecanoylphorbol Acetate co-treated with Ionomycin] results in increased expression of UMPS mRNA (PMID 25613284)
- [Tetradecanoylphorbol Acetate co-treated with Ionomycin] results in increased expression of UNC119B mRNA (PMID 25613284)
- [Tetradecanoylphorbol Acetate co-treated with Ionomycin] results in decreased expression of UNC13B mRNA (PMID 25613284)
- [Tetradecanoylphorbol Acetate co-treated with Ionomycin] results in decreased expression of UNC13D mRNA (PMID 25613284)
- [Tetradecanoylphorbol Acetate co-treated with Ionomycin] results in increased expression of UNG mRNA (PMID 25613284)
- [Tetradecanoylphorbol Acetate co-treated with Ionomycin] results in decreased expression of UPB1 mRNA (PMID 25613284)
- [Tetradecanoylphorbol Acetate co-treated with Ionomycin] results in decreased expression of UPF2 mRNA (PMID 25613284)
- [Tetradecanoylphorbol Acetate co-treated with Ionomycin] results in increased expression of UPF3B mRNA (PMID 25613284)
- [Tetradecanoylphorbol Acetate co-treated with Ionomycin] results in increased expression of UQCRQ mRNA (PMID 25613284)
- [Tetradecanoylphorbol Acetate co-treated with Ionomycin] results in increased expression of URB1 mRNA (PMID 25613284)
- [Tetradecanoylphorbol Acetate co-treated with Ionomycin] results in increased expression of URB2 mRNA (PMID 25613284)
- [Tetradecanoylphorbol Acetate co-treated with Ionomycin] results in increased expression of URI1 mRNA (PMID 25613284)
- [Tetradecanoylphorbol Acetate co-treated with Ionomycin] results in increased expression of USP1 mRNA (PMID 25613284)
- [Tetradecanoylphorbol Acetate co-treated with Ionomycin] results in increased expression of USP10 mRNA (PMID 25613284)
- [Tetradecanoylphorbol Acetate co-treated with Ionomycin] results in increased expression of USP12 mRNA (PMID 25613284)
- [Tetradecanoylphorbol Acetate co-treated with Ionomycin] results in increased expression of USP14 mRNA (PMID 25613284)
- [Tetradecanoylphorbol Acetate co-treated with Ionomycin] results in decreased expression of USP15 mRNA (PMID 25613284)
- [Tetradecanoylphorbol Acetate co-treated with Ionomycin] results in increased expression of USP16 mRNA (PMID 25613284)
- [Tetradecanoylphorbol Acetate co-treated with Ionomycin] results in decreased expression of USP21 mRNA (PMID 25613284)
- [Tetradecanoylphorbol Acetate co-treated with Ionomycin] results in decreased expression of USP25 mRNA (PMID 25613284)
